Central 5-HTR2C in the Control of Metabolic Homeostasis
Central 5-HTR2C in the Control of Metabolic Homeostasis. Ting Yao, et al. Front Endocrinol (Lausanne). 2021;12:694204. PMC8334728, F1

Signaling of 5-HTR2C in POMC neurons generating food intake. Activation of αq/11 promotes phospholipase C (PLC) to produce diacylglycerol (DAG) and inositol-1,4,5-triphosphate (IP3). IP3 promotes release of intracellular calcium (Ca2+) while DAG binds to downstream effector protein kinase C (PKC), both of which activates c-Fos via the extracellular regulated kinase pathway (ERK). C-Fos turns on the pro-opiomelanocortin (POMC) promoter, which signals to neurons regulating the food intake signal. This signal is also regulated by 5-HTR2C agonist and serotonin.

Candidate Homo sapiens genes, from OCR of the figure and alias matching: HTR2C, HSPG2, PLCE1, PLCZ1, PLCB1, PLCB2, PLCB3, PLCB4, PLCD1, PLCD3, PLCD4, PLCG1, PLCG2, PRRT2, PRKCA, PRKCB, PRKCD, PRKCE, PRKCG, PRKCH, PRKCI, PRKCQ, PRKCZ, PRKD3, EPHB2, MAPK1, MAPK3, FOS, POMC
